LTF (Homo sapiens): relations recorded in Comparative Toxicogenomics Database
Gene-to-gene relations here were derived automatically, often by joining two papers through a shared chemical. They need not mean that one gene acts on the other.

LTF changes the state of PTK2 [PMID 16168621].
LTF has its expression controlled by ESR1 [PMID 21783566]; ESR2 [PMID 21783566].
LTF has its state changed by OGA; SLC22A3 [PMID 11112886, 16263091].
LTF is affected by 17beta-estradiol [PMID 21783566, 31646340]; 2,2',5,5'-tetrachlorobiphenyl [PMID 36804509]; 3,3',5,5'-tetrabromobisphenol A [PMID 25461914, 31675489]; 4-nonylphenol [PMID 21783566]; 4-octylphenol [PMID 21783566]; Arsenic [PMID 19167470]; Atropine [PMID 11112886]; N,N-dimethylformamide [PMID 18063697]; Nicotine [PMID 23825647]; aflatoxin B1 [PMID 30157460]; arsenite(3-) [PMID 31646340]; atrazine [PMID 22378314]; beclomethasone [PMID 11112886]; benzo[a]pyrene [PMID 27901495]; bisphenol A [PMID 21783566, 31601247]; budesonide [PMID 11112886]; cadmium atom [PMID 31646340]; calcitriol [PMID 26485663]; capsaicin [PMID 9537786]; cisplatin [PMID 11099651]; diazinon [PMID 22964155]; diethylstilbestrol [PMID 21783566]; disodium selenite [PMID 18175754]; enzyme inhibitor [PMID 23301498]; fonofos [PMID 22847954].
LTF is affected by fulvestrant [PMID 31601247, 31646340]; genistein [PMID 21783566]; gold molecular entity [PMID 34973136]; irinotecan [PMID 15956246]; lipopolysaccharide [PMID 11302825]; lipoteichoic acid [PMID 11302825]; nickel atom [PMID 12540486, 25583101]; parathion [PMID 22847954]; terbufos [PMID 22847954]; thalidomide [PMID 11302825]; theophylline [PMID 12016098]; transplatin [PMID 11099651]; zoledronic acid [PMID 28871336].